Pathway figure: SPC-induced signaling pathways involved in vasospasm
Paper: Potential of functional flavonoids in targeting vasospasm through modulation of oxidative stress and SPC-induced signaling pathways. Ying Zhang, et al. Front Pharmacol. 2025;16(NA). PMC12187668, F2
Text mining of the figure suggests these Homo sapiens genes: SFTPC, UCN3, HSPG2, PLCE1, PLCZ1, PLCB1, PLCB2, PLCB3, PLCB4, PLCD1, PLCD3, PLCD4, PLCG1, PLCG2, PRRT2, PRKCA, PRKCB, PRKCD, PRKCE, PRKCG, PRKCH, PRKCI, PRKCQ, PRKCZ, PRKD3, FYN, DECR1, CYBA, CYBB, DUOX1, DUOX2, NCF1, NCF2, NCF4, NOX1, NOX3, NOX4, NOX5, RAC1, PPP1R12A, PPA1, NPY4R, NPY4R2, ACTA1, ACTA2, ACTB, ACTC1, ACTG1, ACTG2, MLC1

Caption: SPC-induced signaling pathways involved in vasospasm. SPC-mediated signaling pathway involves Fyn, a Src family kinase, which promotes Rho-kinase activation by interacting with paxillin. In addition, SPC can activate NADPH oxidase (NOX) through PLC and PKC, increasing ROS generation, which activates the Rho-kinase. The activated Rho-kinase phosphorylates myosin light chain phosphatase (MLCP) to inactivate it, and myosin light chain (MLC) remains in a highly phosphorylated state, leading to vasospasm
